Relations of Homo sapiens PLA2G12A in HumanCyc, through Pathway Commons
Pathway Commons derived these pairs by rule from the database's reactions. Any PMIDs belong to those reactions, and may not test the pair.

PLA2G12A catalyses a step that follows the step catalysed by CEPT1 [PMID 10191259]; CHPT1; LPCAT1; LPCAT2; LPCAT3; LPCAT4.
PLA2G12A catalyses a step that precedes the step catalysed by CLC; LGALS13; LPCAT1; LPCAT2; LPCAT3; LPCAT4; LYPLA1; LYPLA2; PLA2G15; PNPLA6.